Relations of Homo sapiens ANXA13 in Comparative Toxicogenomics Database, through Pathway Commons
Pathway Commons computed the links between genes from records about chemicals. Many just mean that two genes share a chemical or a treatment in the cited papers.

ANXA13 has its expression controlled by PPARA [PMID 19710929].
ANXA13 is affected by (+)-catechin [PMID 24763279]; 2,3,7,8-tetrachlorodibenzodioxine [PMID 22298810, 26159488]; CGP 52608 [PMID 28238834]; N(alpha)-methyl-L-tryptophan [PMID 31054353]; aflatoxin B1 [PMID 27153756]; aldehyde [PMID 25014914]; butanal [PMID 26079696]; cisplatin [PMID 27392435]; cyclosporin A [PMID 27989131]; endosulfan [PMID 26159488]; folic acid [PMID 17868486]; hydrogen peroxide [PMID 20044591]; irinotecan [PMID 18927307]; menadione [PMID 20044591]; paracetamol [PMID 26690555, 29067470]; pentanal [PMID 26079696]; perfluorononanoic acid [PMID 32588087]; pirinixic acid [PMID 19710929]; propanal [PMID 26079696]; silicon dioxide [PMID 25895662]; sodium arsenite [PMID 28589171]; titanium dioxide [PMID 23557971, 34973136]; valproic acid [PMID 29154799].
ANXA13 is in a complex with RORA.